Glucosamine
Mesocricetus auratus, Comparative Toxicogenomics Database, MeSH D005944

Glucosamine results in increased expression of protein:
- BAX, BID, CASP3 (PMID 20803707)

Glucosamine results in decreased expression of protein:
- BCL2, BCL2L1 (PMID 20803707)

Glucosamine results in decreased secretion of protein:
- INS (PMID 20803707)

Effects on cell and tissue processes:
- Glucosamine results in increased apoptotic process, in Insulin-Secreting Cells, Cell Line, Transformed (PMID 20803707)
